Reaction: PMF [side 1] + Tryptophanyl-Glycyl-Aspartate [side 1] = PMF [side 2] + Tryptophanyl-Glycyl-Aspartate [side 2]
Mass and charge balanced. Transport between compartments.
Compounds:
- PMF (MNXM01; mnx:PMF), H, charge 1, SMILES [H+]
- Tryptophanyl-Glycyl-Aspartate (MNXM744933; biggM:trpglyasp), C17H19N4O6, charge -1, SMILES N[C@H](CC1=CNC2=C1C=CC=C2)C(=O)NCC(=O)N[C@H](CC(=O)[O-])C(=O)O

The same reaction in each source database:
- BiGG: H+ [cytosol] + Tryptophanyl-Glycyl-Aspartate [cytosol] = H+ [extracellular] + Tryptophanyl-Glycyl-Aspartate [extracellular]
- VMH: h [extracellular] + Tryptophanyl-Glycyl-Aspartate [extracellular] => h [cytosol] + Tryptophanyl-Glycyl-Aspartate [cytosol]

Names: Transport of TrpGlyAsp, Extracellular

Source identifiers: BiGG TRPGLYASPt, VMH TRPGLYASPt
MetaNetX MNXR163062
